Relations of Homo sapiens AGAP2 in PhosphoSitePlus, through Pathway Commons

AGAP2 has its phosphorylation controlled by AKT1 [PMID 19176382, 21460185]; CDK5 [PMID 18487454]; FYN [PMID 16841086, 18469807, 26001218].